Beta catenin degradation signaling (Canonical) ( Xenopus axis formation Wnt signaling pathway Diagram )
Source: INOH, through Pathway Commons. Organism: Homo sapiens.
Genes (8): APC, AXIN1, AXIN2, BTRC, CTNNB1, CUL1, GSK3B, SKP1
Pathway Commons derived these pairs by rule from the database's reactions. Any PMIDs belong to those reactions, and may not test the pair. Where INOH names a whole class, such as kinases, every member is listed, tested or not.

Binary relations derived from the pathway's reactions:
- Each of BTRC, CUL1, SKP1 changes the state of CTNNB1 [PMID 10072378, 10074433, 10228155, 15473860, 16849322, 18929646 and 1 more].
- GSK3B changes the state of CTNNB1 [PMID 8666229, 9065402, 9233789, 9312064, 9482734, 9990852 and 126 more].
- GSK3B controls phosphorylation of CTNNB1 [PMID 8666229, 9065402, 9233789, 9312064, 9482734, 9990852 and 117 more].
- Found in complexes with one another: APC, AXIN1, CTNNB1, GSK3B [PMID 10906131, 11157977, 11818547, 14681455, 15972957, 16188939 and 5 more].
- Found in complexes with one another: APC, AXIN2, CTNNB1, GSK3B [PMID 14681455, 23169527, 25200911].
- Found in complexes with one another: BTRC, CUL1, SKP1 [PMID 9736735, 9990852, 10097128, 10230406, 10471509, 10644755 and 100 more].